Type: protein
Organism: Homo sapiens

Targets:
- [this protein] up-regulates Epithelial-mesenchymal_transition (phenotype) (indirect). PMID 31547193
- [this protein] up-regulates CDON by binding; target in CDON/SPAG9. PMID 20160094
- [this protein] up-regulates CDON/SPAG9 (complex) by binding. PMID 20160094
- [this protein] up-regulates the activity of CTNNB1 by binding. PMID 21255999

Regulator: CDH2
Identifier: P19022
Protein name: Cadherin-2